Pathway: phospholipid metabolism
Organism: Acidiphilium cryptum (strain JF-5)

Class: Lipid metabolism

Member: Phosphate acyltransferase, gene plsX (Acry_0270), UniProt A5FV66, EC 2.3.1.274
  a fatty acyl-[ACP] + phosphate = an acyl phosphate + holo-[ACP] [RHEA:42292]
  Location: Cytoplasm
  Evidence for the pathway: by sequence model
